Pathway figure: CAMP-PKA signaling pathway
Paper: Exploring the interaction between the gut microbiota and cyclic adenosine monophosphate-protein kinase A signaling pathway: a potential therapeutic approach for neurodegenerative diseases. Fengcheng Deng, et al. Neural Regen Res. 2025 Nov;20(11). PMC11881707, F1
Automatic matches of the figure's words to Homo sapiens gene names (unchecked): FZD4, NMUR1, LPAR3, LGR6, MRGPRX3, MRGPRX4, GPR151, OXER1, GPRC6A, MRGPRX1, VN1R17P, GPR166P, GRM1, GRM2, GRM3, GRM4, GRM5, GRM6, GRM7, GRM8, CASR, GABBR1, GABBR2, GPR156, GPR158, GPR179, GPRC5A, GPRC5B, GPRC5C, GPRC5D, ADCY1, ADCY2, ADCY3, ADCY4, ADCY5, ADCY6, ADCY7, ADCY8, ADCY9, ADCY10, ATP8A2, ALDH7A1, PDE2A, PDE9A, PDE10A, PDE11A, PDE1A, PDE1B, PDE1C, PDE3A, PDE3B, PDE4A, PDE4B, PDE4C, PDE4D, PDE6A, PDE6B, PDE6C, PDE7A, PDE7B, PDE8A, PDE8B, PRKAR1A, PRKAR1B, PRKAR2A, PRKAR2B, PRKACA, PRKACB, PRKACG, CAMP

Caption: An overview of the cAMP-PKA signaling pathway.Upon receiving a stimulating signal, Gαs activates AC, which converts ATP into cAMP. This molecule then activates PKA, thus influencing neurological functions. PDE is essential in this process by breaking down cAMP, working alongside AC to maintain a balanced level of cAMP within the cell. Created with BioRender.com. 5’AMP: Adenosine 5’-monophosphate; AC: adenylate cyclase; ATP: adenosine triphosphate; cAMP: cyclic adenosine monophosphate; GPCR: G protein-coupled receptor; PDE: phosphodiesterase; PKA: protein kinase A
